Hydroxymethylphosphonate (cpd03873) in ModelSEED biochemistry

formula CH4O4P, charge -1, mass 110.0; SMILES O=P([O-])(O)CO; InChIKey GTTBQSNGUYHPNK-UHFFFAOYSA-M

Synonyms: (hydroxymethyl)phosphonate; (hydroxymethyl)phosphonic acid; P-(Hydroxymethyl)-phosphonic acid; hydrogen (hydroxymethyl)phosphonate; hydroxymethylphosphonic acid

KEGG C06455; MetaCyc CPD-11729; ChEBI 71199

Formed in:
- Phosphonoacetaldehyde => Hydroxymethylphosphonate (rxn03520)
- 2-Hydroxyethylphosphonate <=> Hydroxymethylphosphonate (rxn15828)
- O2 + 2-Hydroxyethylphosphonate => Formate + H+ + Hydroxymethylphosphonate (rxn21140, EC 1.13.11.72)
- NADPH + 2 H+ + Formylphosphonate => NADP + Hydroxymethylphosphonate (rxn47568)
- O2 + 2-Oxoglutarate + MePn => CO2 + Succinate + Hydroxymethylphosphonate (rxn54801)
Consumed in:
- Hydroxymethylphosphonate => Foscarnet (rxn03521)
- Hydroxymethylphosphonate => 3 H+ + Formylphosphonate (rxn15829)
- Hydroxymethylphosphonate + Donor-H2 <=> 5 H+ + Formylphosphonate + Acceptor (rxn21148)
- O2 + Hydroxymethylphosphonate => Phosphate + Formate + 2 H+ (rxn54776)